Organism: Bos taurus
Type: enzyme
Specific function: Component of the receptor for type I interferons, including interferons alpha, IFNB1 and IFNW1 (PubMed:8318540). Functions in general as heterodimer with IFNAR2. Type I interferon binding activates the JAK-STAT signaling cascade, and triggers tyrosine phosphorylation of a number of proteins including JAKs, TYK2, STAT proteins and the IFNR alpha- and beta-subunits themselves (By similarity). Can form an active IFNB1 receptor by itself and activate a signaling cascade that does not involve activation of the JAK-STAT pathway (By similarity).

Associated metabolites
L-Tyrosine

Protein: Interferon-alpha/beta receptor alpha chain (gene IFNAR1, UniProt Q04790, BMDBP02589)